Pathway figure: Noonan syndrome and clinically related disorders
Paper: Noonan syndrome and clinically related disorders. Marco Tartaglia, et al. Best Pract Res Clin Endocrinol Metab. ;25(1):161-179. PMC3058199, F6
Candidate Homo sapiens genes, from OCR of the figure and alias matching: HRAS, CS, KRAS, GRB2, CBL, SOS1, LSS, RAF1, BRAF, SHOC2, SPRED1

Caption: Schematic diagram showing the RAS-MAPK cascade and affected disease genes in disorders of the neuro-cardio-facial-cutaneous syndrome family. The double ovals in dark grey and the light grey ovals represent generic dimerized cell-surface receptors binding to their ligand. Abbreviations: CFCS, cardiofaciocutaneous syndrome; CS: Costello syndrome; LS, LEOPARD syndrome; NF1, neurofibromatosis type 1; NFLS, Neurofibromatosis type 1-like syndrome (also termed Legius syndrome); NFNS, neurofibromatosis-Noonan syndrome; NS, Noonan syndrome; NS/LAH, Noonan-like syndrome with loose anagen hair.
